miR-542-5p
Type: microRNA
Organism: Homo sapiens
Identifier: URS000050C722_9606

Targets:
1. miR-542-5p (microRNA) destabilizes GREM1 by post transcriptional regulation. PMID 39180371